Cardiolipins
Homo sapiens, Comparative Toxicogenomics Database, MeSH D002308

Effects on cell and tissue processes:
- [p-tert-butyl catechol affects cardiolipin metabolic process] which results in increased oxidation of Cardiolipins, in Blood Platelets (PMID 30461186)
- [[Vehicle Emissions results in increased abundance of Particulate Matter] which affects glycerophospholipid metabolic process] which results in increased abundance of Cardiolipins, in A549 Cells (PMID 37832483)
- [Isoniazid affects lipid modification] which affects the lipidation of Cardiolipins, in Hep G2 Cells (PMID 40015660)
- [Doxorubicin results in increased lipid oxidation] which results in increased oxidation of Cardiolipins, in Mammary Glands, Human, Cell Line, Tumor (PMID 30543781)
- [Pyrroles analog results in increased lipid oxidation] which results in increased oxidation of Cardiolipins, in Cell Line, Tumor (PMID 30543781)
